Reaction: (R)-(homo)2-citrate hydro-lyase [(-)-threo-iso(homo)2-citrate forming]
KEGG reaction R10391

[Equation]
(R)-(Homo)2-citrate <=> (-)-threo-Iso(homo)2-citrate

[Compounds]
* (R)-(Homo)2-citrate (C16583, C8H12O7)
* (-)-threo-Iso(homo)2-citrate (C16597, C8H12O7)

[Substrate-product pairs]
* (R)-(Homo)2-citrate / (-)-threo-Iso(homo)2-citrate (RC00497)

[Pathways]
* Metabolic pathways (map01100)
* Microbial metabolism in diverse environments (map01120)
* 2-Oxocarboxylic acid metabolism (map01210)
* Biosynthesis of cofactors (map01240)

[Modules]
* 2-Oxocarboxylic acid chain extension, 2-oxoglutarate => 2-oxoadipate => 2-oxopimelate => 2-oxosuberate (M00608)

[Enzymes]
* methanogen homoaconitase (EC 4.2.1.114)

[Orthologs]
* methanogen homoaconitase large subunit (aksD, K16792)
* methanogen homoaconitase small subunit (aksE, K16793)

[Comment]
* two-step reaction (see R10392+R10393)

[References]
* Howell DM et al. Identification of enzymes homologous to isocitrate dehydrogenase that are involved in coenzyme B and leucine biosynthesis in methanoarchaea. J Bacteriol 182:5013-6 (2000) PMID:10940051
